MNXR123888: steroid 17alpha-monooxygenase

Reaction: a 17alpha-hydroxy-C21-steroid + an oxidized flavin + H2O = a C21-steroid + a reduced flavin + O2
Not balanced or not checked.
Compounds:
- a 17alpha-hydroxy-C21-steroid (MNXM114610; metacycM:17a-hydroxy-C21-steroids), C21H33O2*, charge 0, SMILES [*]C1CCC2(C)C(CCC3C2CCC2(C)C3CCC2(O)C(C)=O)C1
- an oxidized flavin (MNXM729100; chebi:60531), C12H8N4O2*, charge -1, SMILES [*]N1C2=CC(C)=C(C)C=C2N=C2C(=O)[N-]C(=O)N=C21
- H2O (WATER; mnx:WATER), H2O, charge 0, SMILES [H]O[H]
- a C21-steroid (MNXM726052; metacycM:C21-Steroids), C21H33O*, charge 0, SMILES [*]C1CCC2(C)C(CCC3C2CCC2(C)C(C(C)=O)CCC32)C1
- a reduced flavin (MNXM728238; chebi:62787), C12H11N4O2*, charge 0, SMILES [*]N1C2=CC(C)=C(C)C=C2NC2=C1NC(=O)NC2=O
- O2 (MNXM735438; chebi:15379), O2, charge 0, SMILES O=O
EC numbers: 1.14.14.19 (steroid 17alpha-monooxygenase)

The same reaction in each source database:
- MetaCyc STEROID-17-ALPHA-MONOOXYGENASE-RXN: a C21-steroid + dioxygen + a reduced [NADPH-hemoprotein reductase] => a 17alpha-hydroxy-C21-steroid + H2O + an oxidized [NADPH-hemoprotein reductase]
